MNXR120411: reaction in the MetaNetX namespace

Reaction: indolin-3-one (MNXM1368772) + H2O (WATER) = H2O2 (MNXM732620) + indole (MNXM735090)
Mass and charge balanced.
Compounds:
- indolin-3-one (MNXM1368772; chebi:51628), C8H7NO, charge 0, SMILES O=C1CNC2=C1C=CC=C2
- H2O (WATER; mnx:WATER), H2O, charge 0, SMILES [H]O[H]
- H2O2 (MNXM732620; chebi:16240), H2O2, charge 0, SMILES [H]OO[H]
- indole (MNXM735090; chebi:16881), C8H7N, charge 0, SMILES C1=CC2=C(C=C1)NC=C2
EC numbers: 1.11.2.M1

The same reaction in each source database:
- MetaCyc RXN-16824: indole + hydrogen peroxide => indolin-3-one + H2O
- ModelSEED rxn40852: H2O2 + indol = H2O + 1,2-dihydro-3H-indol-3-one
